Curated chemical-gene interactions, Comparative Toxicogenomics Database
Organism: Homo sapiens

Effects on cell and tissue processes:
- the compound inhibits the reaction [Adenosine Triphosphate analog results in increased apoptotic process], in Cervix Uteri, Epidermis, Cell Line, Tumor (PMID 15459114)

Compound: zinterol (MeSH C002904)
